17alpha-hydroxyprogesterone (Homo sapiens): relations recorded in Recon X
Pathway Commons derived these pairs by rule from the database's reactions. Any PMIDs belong to those reactions, and may not test the pair.

17alpha-hydroxyprogesterone is produced from 17alpha-hydroxypregnenolone [PMID 12205101]; progesterone [PMID 7893148, 10406467].
17alpha-hydroxyprogesterone is used to produce 11-deoxycortisol [PMID 3038528, 3487786, 16541276, 18381579, 18381580]; acetaldehyde [PMID 10406467, 12915666]; acetate [PMID 7578007, 10049998]; androst-4-ene-3,17-dione [PMID 7578007, 10049998, 10406467, 12915666].